Left side:
- octan-3-one [3-octanone]: CHEBI:80946; formula C8H16O, charge 0; SMILES CCCCCC(=O)CC
- NADPH [NADPH(4−)]: CHEBI:57783; formula C21H26N7O17P3, charge -4; SMILES NC(=O)C1=CN([C@@H]2O[C@H](COP(=O)([O-])OP(=O)([O-])OC[C@H]3O[C@@H](n4cnc5c(N)ncnc54)[C@H](OP(=O)([O-])[O-])[C@@H]3O)[C@@H](O)[C@H]2O)C=CC1
- O2 [dioxygen]: CHEBI:15379; formula O2, charge 0; SMILES O=O
- H(+) [hydron]: CHEBI:15378; formula H, charge 1; SMILES [H+]
Right side:
- ethyl hexanoate: CHEBI:86055; formula C8H16O2, charge 0; SMILES CCCCCC(=O)OCC
- NADP(+) [NADP(3−)]: CHEBI:58349; formula C21H25N7O17P3, charge -3; SMILES NC(=O)c1ccc[n+]([C@@H]2O[C@H](COP(=O)([O-])OP(=O)([O-])OC[C@H]3O[C@@H](n4cnc5c(N)ncnc54)[C@H](OP(=O)([O-])[O-])[C@@H]3O)[C@@H](O)[C@H]2O)c1
- H2O [water]: CHEBI:15377; formula H2O, charge 0; SMILES O
Reaction SMILES (left to right): CCCCCC(=O)CC.NC(=O)C1=CN([C@@H]2O[C@H](COP(=O)([O-])OP(=O)([O-])OC[C@H]3O[C@@H](N4C=NC5=C4N=CN=C5N)[C@H](OP(=O)([O-])[O-])[C@@H]3O)[C@@H](O)[C@H]2O)C=CC1.O=O.[H+]>>CCCCCC(=O)OCC.NC(=O)C1=CC=C[N+]([C@@H]2O[C@H](COP(=O)([O-])OP(=O)([O-])OC[C@H]3O[C@@H](N4C=NC5=C4N=CN=C5N)[C@H](OP(=O)([O-])[O-])[C@@H]3O)[C@@H](O)[C@H]2O)=C1.[H]O[H]
Status: approved, chemically balanced.

Enzymes curated in Swiss-Prot (5 proteins, 5 organisms):
- Homo sapiens (Human): FMO5, Flavin-containing monooxygenase 5 (P49326; physiological direction left-to-right; experimental; PMID:26771671)
- Cavia porcellus (Guinea pig): FMO5, Flavin-containing monooxygenase 5 (P49109; physiological direction left-to-right; by similarity)
- Mus musculus (Mouse): Fmo5, Flavin-containing monooxygenase 5 (P97872; physiological direction left-to-right; by similarity)
- Oryctolagus cuniculus (Rabbit): FMO5, Flavin-containing monooxygenase 5 (Q04799; physiological direction left-to-right; by similarity)
- Rattus norvegicus (Rat): Fmo5, Flavin-containing monooxygenase 5 (Q8K4C0; physiological direction left-to-right; by similarity)

Literature: PMID:26771671

These participants make up RHEA:54856: octan-3-one + NADPH + O2 + H(+) = ethyl hexanoate + NADP(+) + H2O
Comment: See also RHEA:54841
